Relations of Homo sapiens CARM1 in PhosphoSitePlus, through Pathway Commons

CARM1 has its phosphorylation controlled by PRKACA [PMID 20360387].